# Tl
Organism: Drosophila melanogaster
Protein name: Protein toll

Ligands in cell-cell communication lists:
1. NT1 (Neurotrophin 1): listed by FlyPhoneDB, FlyPhoneDB2; Toll signaling pathway; high rank; annotation
2. spz (Protein spaetzle): listed by FlyPhoneDB, FlyPhoneDB2; Toll signaling pathway; high rank; annotation
3. spz5 (Protein spaetzle 5): listed by FlyPhoneDB, FlyPhoneDB2; Toll signaling pathway; high rank; annotation
4. BthD (Selenoprotein BthD): listed by FlyPhoneDB2; other; low rank; prediction
5. CG30281: listed by FlyPhoneDB2; other; moderate rank; prediction
6. CG31832: listed by FlyPhoneDB2; other; moderate rank; prediction
7. CG41520: listed by FlyPhoneDB2; other; moderate rank; prediction
8. CG6788: listed by FlyPhoneDB2; other; moderate rank; prediction
9. Ccn: listed by FlyPhoneDB2; other; moderate rank; prediction
10. Dsp1 (High mobility group protein DSP1): listed by FlyPhoneDB2; other; moderate rank; prediction
11. Gp93: listed by FlyPhoneDB2; other; moderate rank; prediction
12. Hsc70-1 (Heat shock 70 kDa protein cognate 1): listed by FlyPhoneDB2; other; moderate rank; prediction
13. Hsc70-2 (Heat shock 70 kDa protein cognate 2): listed by FlyPhoneDB2; other; moderate rank; prediction
14. Hsp110: listed by FlyPhoneDB2; other; moderate rank; prediction
15. Hsp68 (Heat shock protein 68): listed by FlyPhoneDB2; other; moderate rank; prediction
16. Hsp70Ab (Heat shock 70 kDa protein Ab): listed by FlyPhoneDB2; other; moderate rank; prediction
17. Hsp70Bbb (Major heat shock 70 kDa protein Bbb): listed by FlyPhoneDB2; other; moderate rank; prediction
18. Mmp1: listed by FlyPhoneDB2; other; moderate rank; prediction
19. Mmp2 (Matrix metalloproteinase-2): listed by FlyPhoneDB2; other; moderate rank; prediction
20. lectin-28C: listed by FlyPhoneDB2; other; moderate rank; prediction